SynGO synapse annotation of Ntrk3
Organism: Rattus norvegicus
Type: Gene Ontology causal activity model
Rationale: 7/11/2017 Pim Fig.3: "Immunofluorescence analysis also revealed TrkC immunoreactivity in a punctate pattern in neuropil of adult mouse brain. Moreover, TrkC puncta were apposed to VGLUT1 puncta but not to gephyrin puncta, as shown here for hippocampal CA1 region (Figures 3G-3I)." Fig.4: "PTPσ-Fc-coated beads that contacted dendrites induced clustering of endogenous dendritic TrkC with NMDA receptor subunit NR1 (Figure 4F)." - Based on the known transmembrane topology of the protein, the "integral component of ... membrane" term was chosen.. Experimental description: 7/11/2017 Pim - Species of cultured neurons is not explicitly stated in the paper. - Species of intact tissue is of mouse - Species of TrkC is rat species: "The cDNAs for full-length rat TrkCTK- ... were cloned by RT-PCR from a P11 rat brain cDNA library" Await species information ([e-mail address] , dd 7/11/2017) 8/11/2017 Pim - Authors responded: TrkC-Fc protein were purchased from R&D systems ( https://www.rndsystems.com/products/recombinant-human-trkc-fc-chimera-protein-cf_373-tc-cf ). Thus, it's a human TrkC. (We also used recombinant proteins of TrkCN366AT369A-Fc in Supplemental Figure S2. This mutated TrkC-Fc is based on rat TrkC (BC078844).) neuronal cultures, we used rat primary hippocampal neuron cultures. - The authors use a combination of rat cells, and human and rat TrkC. I annotate against the rat protein and cells.

Annotated activities:
1. activity of Ntrk3 [cell-based assay, confocal microscopy, immunodetection assay, over expression analysis: PMID 21262467]
   occurs in: postsynaptic membrane (part of glutamatergic synapse (part of hippocampal formation)) [PMID 21262467]

Gene products: Ntrk3